ModelSEED biochemistry: EC 4.2.99

14 reactions.

R04769 (rxn11618): Salutaridinol acetate => Acetate + H+ + Thebaine. EC 4.2.99.d; KEGG R04769; MetaCyc RXN-8144; Rhea 56908, 56909, 56910, 56911
unnamed reaction (rxn41639): Picrocrocin + deltaH <=> D-Glucose + Safranal. EC 4.2.99.-; MetaCyc RXN-15978; not balanced as written (CPDFORMERROR)
cysteine synthase (Selenide) (rxn09886): O-Acetyl-L-serine + Selenide => Acetate + H+ + L-Selenocysteine. EC 4.2.99.8; not balanced as written (MI:O:3/S:2/Se:-1)
O-succinylhomoserine lyase (methanethiol) (rxn09948): MTTL + O-Succinyl-L-homoserine => Succinate + L-Methionine + H+. EC 4.2.99.9; MetaCyc RXN-18602
O-succinylhomoserine(thiol)-lyase (rxn33982): Cysteine [outside] + O-Succinyl-L-homoserine [outside] => Succinate [inside] + H+ [outside] + Cystathionine [outside]. EC 4.2.99.9
carboxymethyloxysuccinate glycolate-lyase (fumarate-forming) (rxn00981): Carboxymethyloxysuccinate => Fumarate + Glycolate. EC 4.2.99.12; KEGG R01336; MetaCyc CARBOXYMETHYLOXYSUCCINATE-LYASE-RXN; Rhea 12336, 12337, 12338, 12339; also called Carboxymethyloxysuccinate glycolate-lyase; carbon-oxygen lyase; carboxymethyloxysuccinate glycolate-lyase; carboxymethyloxysuccinate lyase
endodeoxyribonuclease (apurinic or apyrimidinic) (rxn18958): DNA-containing-abasic-Sites <=> 2 H+ + 3-terminal-unsaturated-sugars + 5-Phosphopolynucleotides. EC 4.2.99.18; MetaCyc 4.2.99.18-RXN; also called AP endonuclease class I; AP lyase; AP site-DNA 5'-phosphomonoester-lyase; DNA-(apurinic or apyrimidinic site) 5'-phosphomonoester-lyase; not balanced as written (MI:R:1|CI:1)
RXN0-2601.c (rxn26016): Damaged-DNA-Pyrimidine <=> DNA-containing-a-Apyrimidinic-Sites. EC 4.2.99.18; MetaCyc RXN0-2601; not balanced as written (CPDFORMERROR)
unnamed reaction (rxn41095): DNA-containing-abasic-Sites <=> H+ + 3-terminal-unsaturated-sugars + 5-Phospho-terminated-DNAs. EC 4.2.99.18; MetaCyc 4.2.99.18-RXN
2-succinyl-6-hydroxy-2,4-cyclohexadiene-1-carboxylate synthase (rxn11703): 2-Succinyl-5-enolpyruvyl-6-hydroxy-3-cyclohexene-1-carboxylate => Pyruvate + SHCHC. EC 4.2.99.20; KEGG R08166; MetaCyc RXN-9310; Rhea 25597, 25598, 25599, 25600; also called 2-succinyl-6-hydroxy-2,4-cyclohexadiene-1-carboxylic acid synthase; 5-enolpyruvoyl-6-hydroxy-2-succinylcyclohex-3-ene-1-carboxylate pyruvate-lyase [(1R,6R)-6-hydroxy-2-succinylcyclohexa-2,4-diene-1-carboxylate-forming]; 6-hydroxy-2-succinylcyclohexa-2,4-diene-1-carboxylate synthase; MenH
5-enolpyruvoyl-6-hydroxy-2-succinylcyclohex-3-ene-1-carboxylate pyruvate-lyase [(1R,6R)-6-hydroxy-2-succinylcyclohexa-2,4-diene-1-carboxylate-forming] (rxn25492): 2-Succinyl-5-enolpyruvyl-6-hydroxy-3-cyclohexene-1-carboxylate => Pyruvate + SHCHC. EC 4.2.99.20; KEGG R08166; MetaCyc RXN-9310; Rhea 25597, 25598, 25599, 25600; also called 2-succinyl-6-hydroxy-2,4-cyclohexadiene-1-carboxylate synthase; 2-succinyl-6-hydroxy-2,4-cyclohexadiene-1-carboxylic acid synthase; 6-hydroxy-2-succinylcyclohexa-2,4-diene-1-carboxylate synthase; MenH; obsolete duplicate of rxn11703
isochorismate pyruvate-lyase (salicylate-forming) (rxn04454): Isochorismate => Pyruvate + SALC. EC 4.2.99.21; KEGG R06602; MetaCyc RXN-1981; Rhea 27874, 27875, 27876, 27877; also called isochorismate lyase; isochorismate pyruvate lyase; pyochelin biosynthetic protein PchB; salicylate biosynthesis protein pchB
6-tuliposide-A D-glucose-lyase (tulipalin A forming) (rxn40279): 6-Tuliposide A => D-Glucose + Tulipalin A. EC 4.2.99.22; KEGG R10494; MetaCyc RXN-14343; Rhea 36071, 36072, 36073, 36074
unnamed reaction (rxn48352): 6-O-[(3S)-3,4-dihydroxy-2-methylenebutanoyl]-D-glucose => D-Glucose + tulipalin B. EC 4.2.99.23; MetaCyc RXN-16963